Organism: Bacteroides coprophilus DSM 18228
Source: RegPrecise 3
Regulator type: RNA regulatory element
Size: 7 genes in 1 operons
Method: comparative genomics reconstruction; positions are relative to the first gene's start codon

Regulated operons:
Operon thiS-thiE-thiG-thiC-thiH-thiF-thiE1
  Element: AAGTAAAACAAAGGG... at -165 (score 64.3)
  thiS (BACCOPRO_01563): Sulfur carrier protein ThiS
  thiE (BACCOPRO_01562): Thiamin-phosphate pyrophosphorylase (EC 2.5.1.3)
  thiG (BACCOPRO_01561): Thiazole synthase
  thiC (BACCOPRO_01560): Phosphomethylpyrimidine synthase
  thiH (BACCOPRO_01559): 2-iminoacetate synthase (EC 1.3.99.n2)
  thiF (BACCOPRO_01558): Sulfur carrier protein adenylyltransferase ThiF
  thiE1 (BACCOPRO_01557): Thiamin-phosphate pyrophosphorylase (EC 2.5.1.3)

Regulon: TPP regulon
Biological process: Thiamine biosynthesis
Effector: Thiamine pyrophosphate
Regulator family: RF00059
Regulog: TPP - Bacteroidaceae
